Proposed AI-2 signaling with QS regulators LsrR and LsrK
Quorum Sensing in Escherichia coli Is Signaled by AI-2/LsrR: Effects on Small RNA and Biofilm Architecture  . Jun Li, et al. J Bacteriol. 2007 Aug;189(16):6011-6020. PMC1952038, F6

Proposed AI-2 signaling with QS regulators LsrR and LsrK. During early and mid-exponential phases, AI-2 levels are low, insufficient for triggering rapid uptake. LsrR binds and represses many genes including lsr genes. As AI-2 accumulates extracellularly, it begins to be transported into the cells via a non-Lsr pathway or otherwise accumulates within the cells (or other pre-AI-2 anomers), which then bind to LsrR and derepress many QS genes including lsrR, flu, wza, and dsrA (crescents represent sRNA). Lsr-mediated AI-2 uptake remains repressed, as its derepression is due to phospho-AI-2. This temporal model is consistent with the activation of QS phenotypes that are switched on in late exponential phase. Finally, when the AI-2 concentration reaches the uptake “threshold” and cells sense nutrient depletion, lsr rapidly imports AI-2. Thereafter, cells phosphorylate the imported AI-2 signal, which results in the cessation of the LsrR/AI-2 regulation and amplification of LsrR/phopho-AI-2 regulation. Hence, a rapid QS switch is manifested by a change in the phosphorylation state of AI-2 and its binding to LsrR.
